MPC1 (Homo sapiens): relations recorded in Comparative Toxicogenomics Database
Gene-to-gene relations here were derived automatically, often by joining two papers through a shared chemical. They need not mean that one gene acts on the other.

MPC1 has its expression controlled by NOG [PMID 27188386]; PPARG [PMID 16197558].
MPC1 is affected by (+)-catechin [PMID 24763279]; 2-methylcholine [PMID 21179406]; Arsenic [PMID 25304211]; Bisphenol B [PMID 34186270]; CGP 52608 [PMID 28238834]; Resveratrol [PMID 23557933]; all-trans-retinoic acid [PMID 33167477]; azathioprine [PMID 22623647]; benzo[a]pyrene [PMID 27901495]; bis(2-ethylhexyl) phthalate [PMID 31163220]; carbamazepine [PMID 25979313]; ciglitazone [PMID 16197558]; copper(II) sulfate [PMID 19549813]; cyclosporin A [PMID 25562108, 27989131]; dexamethasone [PMID 25047013]; dicrotophos [PMID 28302478]; dorsomorphin [PMID 27188386]; genistein [PMID 17341692, 20884965]; isotretinoin [PMID 20436886]; paracetamol [PMID 25704631]; phenylmercury acetate [PMID 26272509, 27188386]; propofol [PMID 36207479]; quercetin [PMID 21632981]; sevoflurane [PMID 36207479]; trichostatin A [PMID 24935251].
MPC1 is affected by valproic acid [PMID 19136453, 21427059, 23179753, 24383497, 24935251, 25979313 and 4 more]; volatile organic compound [PMID 20823639].
MPC1 is in a complex with RORA.